gamma-soluble NSF attachment protein
KEGG ortholog K21198
Symbol: NAPG, SNAPG

## Functional classification
KEGG Orthology (KO) > Brite Hierarchies > Protein families: genetic information processing > Membrane trafficking
Membrane trafficking > SNARE > SNARE associated proteins > Others

## Genes in model organisms
Homo sapiens (human): NAPG
Mus musculus (house mouse): Napg
Drosophila melanogaster (fruit fly): gammaSnap1, gammaSnap2
Caenorhabditis elegans (nematode): Y59A8B.8
Arabidopsis thaliana (thale cress): GSNAP
Rattus norvegicus (rat): Napg
Danio rerio (zebrafish): napgb, napga
Oryza sativa japonica (Japanese rice): 4337014

## Cross-references
GO: 0005483

## References
Lemons PP et al. Regulated secretion in platelets: identification of elements of the platelet exocytosis machinery. Blood 90:1490-500 (1997) PMID:9269766
